# Sulfamethizole (JP19/USP/INN)
KEGG drug D00870
Also called: Thiosulfil (TN)

Properties:
* Formula: C9H10N4O2S2
* Exact mass: 270.0245
* Mol weight: 270.34

Efficacy:
* Antibacterial, Folic acid biosynthesis inhibitor

Targets:
* dihydropteroate synthase

Pathways of the targets:
* Folate biosynthesis (ko00790)

Class:
* Antibacterial
* DG01787  Sulfonamide antibacterial
* DG01784  Short-acting sulfonamide

Classification:
* Anatomical Therapeutic Chemical (ATC) classification > B BLOOD AND BLOOD FORMING ORGANS > B05 BLOOD SUBSTITUTES AND PERFUSION SOLUTIONS > B05C IRRIGATING SOLUTIONS > B05CA Antiinfectives > B05CA04 Sulfamethizole
* Anatomical Therapeutic Chemical (ATC) classification > D DERMATOLOGICALS > D06 ANTIBIOTICS AND CHEMOTHERAPEUTICS FOR DERMATOLOGICAL USE > D06B CHEMOTHERAPEUTICS FOR TOPICAL USE > D06BA Sulfonamides > D06BA04 Sulfamethizole
* Anatomical Therapeutic Chemical (ATC) classification > J ANTIINFECTIVES FOR SYSTEMIC USE > J01 ANTIBACTERIALS FOR SYSTEMIC USE > J01E SULFONAMIDES AND TRIMETHOPRIM > J01EB Short-acting sulfonamides > J01EB02 Sulfamethizole
* Anatomical Therapeutic Chemical (ATC) classification > S SENSORY ORGANS > S01 OPHTHALMOLOGICALS > S01A ANTIINFECTIVES > S01AB Sulfonamides > S01AB01 Sulfamethizole
* Drug groups > Antibacterial > DG01787  Sulfonamide antibacterial > DG01784  Short-acting sulfonamide
* Antimicrobials > Antibacterials > Folic acid biosynthesis inhibitor > Short-acting sulfonamide
* Drugs listed in the Japanese Pharmacopoeia > Chemicals

Comment:
* Sulfonamide
* Same as: C08050
* ATC code: B05CA04 D06BA04 J01EB02 S01AB01

Cross-references:
* CAS: 144-82-1
* PubChem: 7847935
* ChEBI: 9331
* LigandBox: D00870
* J-GLOBAL: J4.419I
